Data on one enzyme class from the literature (BRENDA) (part 5 of 6)
Reaction: nicotinamide D-ribonucleotide + diphosphate = nicotinamide + 5-phospho-alpha-D-ribose 1-diphosphate
Natural substrates and products in Mus musculus: nicotinamide + 5-phospho-alpha-D-ribose 1-diphosphate -> nicotinamide D-ribonucleotide + diphosphate (pre-B-cell colony enhancing factor) [Rongvaux 2002]; nicotinamide + 5-phospho-alpha-D-ribose 1-diphosphate -> nicotinamide D-ribonucleotide + diphosphate (key enzyme in the regulation of NAD+ biosynthesis, regulates the silent regulator protein 2, i.e. Sir2, activity, the enzyme has a metabolic regulatory function by up- and downregulation of proteins, overview) [Revollo 2004]; NMPRTase is a crucial enzyme in the salvage pathway of NAD+ biosynthesis and has important functions in regulating NAD+ levels in cells undergoing substantial NAD+ turnover [Khan 2006]; nicotinamide + alpha-D-5-phosphoribosyl 1-diphosphate <=> nicotinamide mononucleotide + diphosphate (nicotinamide clearance; product: NMN synthesis is rate-limiting step for NAD+ synthesis) [Busso 2008]; nicotinamide + 5-phospho-alpha-D-ribose 1-diphosphate -> nicotinamide D-ribonucleotide + diphosphate [Pittelli 2014, Kong 2018, Hara 2019]; nicotinamide D-ribonucleotide + diphosphate -> nicotinamide + 5-phospho-alpha-D-ribose 1-diphosphate [Molugu 2020, Zhang 2017, Torretta 2020, Feng 2020, Svoboda 2019, Travelli 2017]
Substrates and products in Mus musculus: nicotinamide + 5-phospho-alpha-D-ribose 1-diphosphate -> nicotinamide D-ribonucleotide + diphosphate [Rongvaux 2002, Revollo 2004]; pathway reconstitution in vitro using recombinant enzymes, overview [Revollo 2004]; nicotinamide + 5-phosphoribosyl 1-diphosphate -> nicotinamide mononucleotide + diphosphate [Zhang 2011a]; the enzyme binds to the C-C chemokine receptor type 5 and acts as a natural antagonist of this receptor [Torretta 2020]
Metals and ions in Mus musculus: Mg2+ (10 mM used in assay conditions) [Hara 2019]
Inhibitors (-) in Mus musculus: FK866 (FK866 is bound in a tunnel at the interface of the NMPRTase dimer, the inhibitor can reduce cellular NAD+ levels and induce apoptosis in tumors) [Khan 2006]; APO866 (also known as FK866, (E)-N-[4-(1-benzoylpiperidin-4-yl)butyl]-3-(pyridine-3-yl)-acrylamide, 10 mg/kg, DBA/1 mice: beneficial effects on collagen-induced arthritis (CIA) due to impaired secretion of inflammatory cytokines (reduction of the mean arthritic score and number of affected paws from mice with CIA as well as decrease in local levels of IL-1beta and IL-6 but no impact on IL-10, IFN-gamma, CCL5 and IL-12p70 levels, decrease in inflammatory infiltrate and hyperplasia in knees and paws from mice with CIA) but not due to toxicity (no premature death of individuals, no impact on histology of liver, spleen, lung, gut, kidney, inguinal lymph nodes and brain, normal liver alanine aminotransferase levels, no enhanced apoptosis in arthritic paws) and not due to impact on anti-collagen immune response (similar anti-collagen IgG levels); also known as FK866, (E)-N-[4-(1-benzoylpiperidin-4-yl)butyl]-3-(pyridine-3-yl)-acrylamide, 10 mg/kg, isolated peritoneal exudate inflammatory cells (PEC) from C57BL/6 mice: time-dependent NAD depletion (lowest at 9 h, recovery after 14 h), addition of 10 mM NMN abolishes a reduction of intracellular NAD+ concentration as well as TNFalpha and IL-6 secretion (pro-inflammatory cytokines) in PECs induced by in vivo or in vitro stimulation of inflammatory response with 5 microgram/ml Pansorbin (Staphylococcus aureus cells, SAC) or 100 ng/ml lipopolysaccharide (LPS)) [Busso 2008]; GMX1777 (i.e. 1-[2-(2-(2-(2-methoxyethoxy)-ethoxy)ethoxy)-ethoxy-carbonyloxymethyl]-4-[N'-cyano-N''-(6-(4-chlorophenyl)-hexyl)-N-guanidino]pyridinium chloride, prodrug of GMX1778. A dose of 75 mg/kg administered over a 24 h intravenous infusion produces GMX1778 steady-state plasma levels of about 1 microg/ml and causes nicotinamide dinucleotide levels to decrease significnantly in tumors. Nicotinic acid protects mice treated with a lethal dose of GMX1777) [Beauparlant 2009]; (4',5,7-trihydroxyflavone)-(3'->8)-(4',5,7-trihydroxyflavone) [Zhang 2011a]; (4',7-dimethoxy-5-hydroxyflavone)-(3'->8)-(4',7-dimethoxy-5-hydroxyflavone) [Zhang 2011a]; FK-866 (i.e. (2E)-N-[4-(1-benzoylpiperidin-4-yl)butyl]-3-phenylprop-2-enamide) [Zhang 2011a]; gallotanine (i.e. (2R,3S,5R,6S)-tetrahydro-2H-pyran-2,3,4,5,6-pentaylpentakis(oxycarbonyl-5,6-dihydroxybenzene-3,1-diyl) pentakis(3,4,5-trihydroxybenzoate)) [Zhang 2011a]
Inhibitors (-) in Mus musculus: FK866 [Liu 2012, Pittelli 2014, Svoboda 2019]; FK866 (specific inhibitor) [Kong 2018]; (2E)-3-(6-aminopyridin-3-yl)-N-((5-[4-(4,4-difluoropiperidine-1-carbonyl)phenyl]-7-(4-fluorophenyl)-1-benzofuran-2-yl)methyl)prop-2-enamide (KPT-9274) [Travelli 2017]; (2E)-N-[4-(1-benzoylpiperidin-4-yl)butyl]-3-(pyridin-3-yl)prop-2-enamide (FK866, potent inhibitor) [Travelli 2017]; 1-([1,1'-biphenyl]-2-yl)-3-(7-(4-(pyridin-3-yl)-1H-1,2,3-triazol-1-yl)heptyl)urea [Travelli 2017]; 3-(1-(4-(2-([1,1'-biphenyl]-2-yloxy)ethyl)benzyl)-1H-1,2,3-triazol-4-yl)pyridine [Travelli 2017]; 3-(1-(6-([1,1'-biphenyl]-2-yloxy)hexyl)-1H-1,2,3-triazol-4-yl)-pyridine [Travelli 2017]; 3-(1-(7-(4-([1,1'-biphenyl]-2-yl)-1H-1,2,3-triazol-1-yl)-heptyl)-1H-1,2,3-triazol-4-yl)pyridine [Travelli 2017]; 3-(1-(7-([1,1'-biphenyl]-2-yloxy)heptyl)-1H-1,2,3-triazol-4-yl)pyridine [Travelli 2017]; 3-(1-(8-([1,1'-biphenyl]-2-yloxy)octyl)-1H-1,2,3-triazol-4-yl)-pyridine [Travelli 2017]; N-(7-(4-(pyridin-3-yl)-1H-1,2,3-triazol-1-yl)heptyl)-[1,1'-biphenyl]-2-carboxamide [Travelli 2017]; N-(8-(4-(pyridin-3-yl)-1H-1,2,3-triazol-1-yl)octyl)biphenyl-2-sulfonamide [Travelli 2017]; N-([1,1'-biphenyl]-2-yl)-8-(2-(pyridin-3-yl)thiazol-5-yl)-octanamide [Travelli 2017]; N-([1,1'-biphenyl]-2-yl)-8-(5-(pyridin-3-yl)-1,3,4-oxadiazol-2-yl)octanamide [Travelli 2017]; N-([1,1'-biphenyl]-2-yl)-8-(5-(pyridin-3-yl)-1H-pyrazol-3-yl)-octanamide [Travelli 2017]; N-([1,1'-biphenyl]-2-yl)-8-(5-(pyridin-3-yl)-4H-1,2,4-triazol-3-yl)octanamide [Travelli 2017]; N-([1,1'-biphenyl]-2-yl)-8-(5-(pyridin-3-yl)isoxazol-3-yl)-octanamide [Travelli 2017]; N-([1,1'-biphenyl]-2-yl)-8-[4-(pyridin-3-yl)-1H-1,2,3-triazol-1-yl]octanamide (GPP78) [Travelli 2017]; N-[6-(4-chlorophenoxy)hexyl]-N''-cyano-N'-phenylguanidine (CHS828, potent inhibitor) [Travelli 2017]
IC50 in Mus musculus: 0.0000009 mM for FK-866 (i.e. (2E)-N-[4-(1-benzoylpiperidin-4-yl)butyl]-3-phenylprop-2-enamide, pH 7.5, 37°C) [Zhang 2011a]; 0.0013 mM for gallotanine (i.e. (2R,3S,5R,6S)-tetrahydro-2H-pyran-2,3,4,5,6-pentaylpentakis(oxycarbonyl-5,6-dihydroxybenzene-3,1-diyl) pentakis(3,4,5-trihydroxybenzoate), pH 7.5, 37°C) [Zhang 2011a]; 0.0066 mM for (4',5,7-trihydroxyflavone)-(3'->8)-(4',5,7-trihydroxyflavone) (pH 7.5, 37°C) [Zhang 2011a]; 0.0175 mM for (4',7-dimethoxy-5-hydroxyflavone)-(3'->8)-(4',7-dimethoxy-5-hydroxyflavone) (pH 7.5, 37°C) [Zhang 2011a]; 0.0000031 mM for N-(7-(4-(pyridin-3-yl)-1H-1,2,3-triazol-1-yl)heptyl)-[1,1'-biphenyl]-2-carboxamide (at pH 7.5 and 37°C) [Travelli 2017]; 0.0000038 mM for 3-(1-(6-([1,1'-biphenyl]-2-yloxy)hexyl)-1H-1,2,3-triazol-4-yl)-pyridine (at pH 7.5 and 37°C) [Travelli 2017]; 0.0000049 mM for (2E)-N-[4-(1-benzoylpiperidin-4-yl)butyl]-3-(pyridin-3-yl)prop-2-enamide (at pH 7.5 and 37°C) [Travelli 2017]; 0.0000081 mM for 3-(1-(7-(4-([1,1'-biphenyl]-2-yl)-1H-1,2,3-triazol-1-yl)-heptyl)-1H-1,2,3-triazol-4-yl)pyridine (at pH 7.5 and 37°C) [Travelli 2017]; 0.0000102 mM for N-([1,1'-biphenyl]-2-yl)-8-[4-(pyridin-3-yl)-1H-1,2,3-triazol-1-yl]octanamide (at pH 7.5 and 37°C) [Travelli 2017]; 0.0000156 mM for 3-(1-(4-(2-([1,1'-biphenyl]-2-yloxy)ethyl)benzyl)-1H-1,2,3-triazol-4-yl)pyridine (at pH 7.5 and 37°C) [Travelli 2017]; 0.0000254 mM for 3-(1-(8-([1,1'-biphenyl]-2-yloxy)octyl)-1H-1,2,3-triazol-4-yl)-pyridine (at pH 7.5 and 37°C) [Travelli 2017]; 0.0000313 mM for 3-(1-(7-([1,1'-biphenyl]-2-yloxy)heptyl)-1H-1,2,3-triazol-4-yl)pyridine (at pH 7.5 and 37°C) [Travelli 2017]; 0.0000324 mM for 1-([1,1'-biphenyl]-2-yl)-3-(7-(4-(pyridin-3-yl)-1H-1,2,3-triazol-1-yl)heptyl)urea (at pH 7.5 and 37°C) [Travelli 2017]; 0.000047 mM for N-(8-(4-(pyridin-3-yl)-1H-1,2,3-triazol-1-yl)octyl)biphenyl-2-sulfonamide (at pH 7.5 and 37°C) [Travelli 2017]; 0.0000499 mM for N-([1,1'-biphenyl]-2-yl)-8-(5-(pyridin-3-yl)isoxazol-3-yl)-octanamide (at pH 7.5 and 37°C) [Travelli 2017]; 0.000269 mM for N-([1,1'-biphenyl]-2-yl)-8-(5-(pyridin-3-yl)-4H-1,2,4-triazol-3-yl)octanamide (at pH 7.5 and 37°C) [Travelli 2017]
KM in Mus musculus: 0.00124 mM for nicotinamide [Rongvaux 2002]; 0.92 mM for nicotinamide (pH 7.4, 37°C, recombinant enzyme) [Revollo 2004]
kcat in Mus musculus: 0.02 s-1 for nicotinamide (pH 7.4, 37°C, recombinant enzyme) [Revollo 2004]
Function in Mus musculus: physiological function (cardiac-specific overexpression of Nampt in transgenic mice increases NAD+ content in the heart, prevents downregulation of Nampt, and reduces the size of myocardial infarction and apoptosis in response to prolonged ischemia and ischemia/reperfusion. Upregulation of Nampt significantly increases NAD+ and ATP concentrations, whereas downregulation of Nampt significantly decreases them. Expression of Nampt in the heart is significantly decreased by ischemia, ischemia/reperfusion and pressure overload. Downregulation of Nampt increases caspase 3 cleavage, cytochrome c release, and TUNEL-positive cells, which are inhibited in the presence of Bcl-xL, but do not increase hairpin 2-positive cells, suggesting that endogenous Nampt negatively regulates apoptosis but not necrosis. Downregulation of Nampt also impairs autophagic flux) [Hsu 2009]; malfunction (enzyme inhibition induces NAD depletion in various mouse organs but selectively causes dramatic atrophy of the spleen red pulp) [Pittelli 2014]; physiological function (enzyme activity is essential for survival of resting lymphocytes) [Pittelli 2014]; malfunction (homozygous enzyme knockout results in lethality at an early stage of mouse embryonic development and death within 5-10 days in adult mice accompanied by a 25.24% body weight loss) [Zhang 2017]; physiological function (the enzyme is an essential gene for adult mouse survival. The enzyme is involved in key basic cellular functions such as transcription, translation, cell signaling, and fundamental metabolism) [Zhang 2017]; physiological function (the enzyme inhibits Rantes-induced Ca2+-rises and Rantes-induced migration in melanoma cells) [Torretta 2020]; metabolism (enzyme-mediated NAD biosynthesis may modify cocaine behavioral effects through sirtuin 1. The enzyme regulates cocaine reward through the NAD/sirtuin 1 pathway) [Kong 2018]; malfunction (partial deletion of the enzyme facilitates high-fat diet-induced atrial fibrillation through increased diastolic calcium leaks) [Feng 2020]; metabolism (the enzyme catalyzes the rate-limiting step in NAD synthesis) [Svoboda 2019]; metabolism (enhanced enzyme expression increases cellular NAD+ concentration no more than 2fold) [Hara 2019]
Expression in Mus musculus: down-regulated (expression of Nampt in the heart is significantly decreased by ischemia, ischemia/reperfusion and pressure overload. Downregulation of Nampt increases caspase 3 cleavage, cytochrome c release, and TUNEL-positive cells, which are inhibited in the presence of Bcl-xL, but do not increase hairpin 2positive cells, suggesting that endogenous Nampt negatively regulates apoptosis but not necrosis. Downregulation of Nampt also impairs autophagic flux) [Hsu 2009]; upon aging: enzyme level increases in serum but decreases in brain, decreases in cortex and hippocampus but remains unchanged in cerebellum and striatum in brain, and increases in microglia but likely decreases in neuron [Liu 2012]; up-regulated (the enzyme is significantly upregulated in the ventral tegmental area of cocaine-conditioned mice) [Kong 2018]; down-regulated (high fat diet reduces enzyme expression in the atrial tissues) [Feng 2020]
Localisation in Mus musculus: cytoplasm [Rongvaux 2002, Svoboda 2019]; extracellular [Torretta 2020]; nucleus (the enzyme is localized in the nucleus in non-dividing adipocytes and is present in both the cytoplasm and the nucleus in dividing cells) [Svoboda 2019]
Source tissue in Mus musculus: lymphocyte [Rongvaux 2002, Pittelli 2014]; ubiquitous in all tissues [Rongvaux 2002]; fibroblast (enzyme and Sir2 expression levels) [Revollo 2004]; liver [Revollo 2004]; blood vessel (positive staining in blood vessels from arthritic joints as revealed by immunohistochemistry using rat monoclonal anti-murine NAMPT antibody) [Busso 2008]; chondrocyte (some positive staining in cells of both normal and arthritic joints as revealed by immunohistochemistry using rat monoclonal anti-murine NAMPT antibody) [Busso 2008]; joint (massive expression in synoviocytes of the synovial lining layer, sub-intimal synovium and pannus in joints from mice with type II collagen induced arthritis (CIA) compared to non-arthritic naive DBA/1 mice as revealed by immunohistochemistry using rat monoclonal anti-murine NAMPT antibody, some positive staining in chondrocytes from normal and arthritic joints and in blood vessels and inflammatory cells from arthritic joints) [Busso 2008]; paw (elevated levels in mice with type II collagen induced arthritis (CIA) compared to non-arthritic naive DBA/1 mice as revealed by ELISA using a mouse visfatin/PBEF ELISA kit) [Busso 2008]; peritoneal exudate ((PEC) isolated from naive C57BL/6 mice of from lipopolysaccharide-treated mice) [Busso 2008]; serum (elevated levels upon type II collagen induced arthritis (CIA) compared to non-arthritic naive DBA/1 mice as revealed by ELISA using a mouse visfatin/PBEF ELISA kit) [Busso 2008]; heart [Hsu 2009, Feng 2020]; B-16 cell [Torretta 2020]; 3T3-L1 cell [Svoboda 2019]; C2C12 cell [Hara 2019]
Variants in Mus musculus: D219A (inactive) [Svoboda 2019]; D313A (inactive) [Svoboda 2019]; R311A (inactive) [Svoboda 2019]
Subunits in Mus musculus: x * 55000, SDS-PAGE [Molugu 2020, Feng 2020, Svoboda 2019]; x * 56000, SDS-PAGE [Zhang 2017]
pH optimum in Mus musculus: 7.4 (assay at) [Revollo 2004]
Temperature optimum in Mus musculus: 37 °C (assay at) [Revollo 2004]
Crystal structure in Mus musculus: crystal structures at up to 2.1 A resolution of NMPRTase, alone and in complex with the reaction product nicotinamide mononucleotide or the inhibitor FK866. Crystals of wild-type murine NMPRTase free enzyme are obtained by sitting drop vapor diffusion at 4°C [Khan 2006]
Cloning in Mus musculus: pre-B-cell colony enhancing factor [Rongvaux 2002]; DNA sequence determination and analysis, phylogenetic analysis, expression of His-tagged enzyme and of enzyme fused to Sir2 in Escherichia coli strain BL21(DE3) [Revollo 2004]; expression in Escherichia coli [Khan 2006]; expressed in Escherichia coli BL21-CodonPlus(DE3)-RIL [Zhang 2011a]; expressed in Escherichia coli strain Shuffle with SUMO and hexa-His tags [Molugu 2020]; expressed in Escherichia coli BL21(DE3) cells [Torretta 2020]
Purification in Mus musculus: recombinant His-tagged enzyme from Escherichia coli strain BL21(DE3) by nickel affinity chromatography [Revollo 2004]; immobilized metal ion affinity chromatography [Zhang 2011a]; Ni-NTA resin column chromatography [Molugu 2020, Torretta 2020]
Application in Mus musculus: medicine (a dose of 75 mg/kg GMX1777, i.e. 1-[2-(2-(2-(2-methoxyethoxy)-ethoxy)ethoxy)-ethoxy-carbonyloxymethyl]-4-[N'-cyano-N''-(6-(4-chlorophenyl)-hexyl)-N-guanidino]pyridinium chloride, prodrug of GMX1778, administered over a 24 h intravenous infusion produces GMX1778 steady-state plasma levels of about 1 microg/ml and causes nicotinamide dinucleotide levels to decrease significnantly in tumors. Nicotinic acid protects mice treated with a lethal dose of GMX1777) [Beauparlant 2009]; medicine (specific inhibition of enzyme transport into the nucleus might be a potential avenue for managing cancer) [Svoboda 2019]

Enzyme: EC 2.4.2.12: nicotinamide phosphoribosyltransferase.
Names used in Homo sapiens: NAPRT [Hasmann 2003]; NMPRTase [Takahashi 2007a, Khan 2006, Takahashi 2007b, Marletta 2015]; Nampt [van der Veer 2007, Burgos 2008, Busso 2008, Zheng 2013a, Zheng 2014, Clark 2016, Chen 2016, Hsu 2014, Pittelli 2014, Tan 2013, Zheng 2013b, Xu 2015, Zabka 2015, Oita 2018, Asawa 2019, Curtin 2017, Zhang 2019, Aprile 2020, Travelli 2019, Svoboda 2019, Szefler 2017, Hara 2019, Gao 2019, Audrito 2020]; Nampt/PBEF/Visfatin [van der Veer 2007]; nicotinamide phosphoribosyltransferase [van der Veer 2007, Takahashi 2007b, Burgos 2008, Busso 2008, Olesen 2010, Friebe 2011, Dahl 2011, Zhang 2011b, Pittelli 2010, Zhang 2010, Hara 2011]; PBEF [van der Veer 2007, Busso 2008, Zheng 2013a, Hsu 2014, Zheng 2013b, Torretta 2020, Gao 2019, Audrito 2020]; pre-B-cell colony-enhancing factor [van der Veer 2007, Busso 2008, Hsu 2014, Zheng 2013b]; Visfatin [van der Veer 2007, Busso 2008, Friebe 2011, Zhang 2011b, Zheng 2013a, Grolla 2016, Zheng 2013b, Xu 2015, Torretta 2020, Gao 2019, Audrito 2020]; pre-B cell colony enhancing factor(PBEF) [Friebe 2011]; pre-B-cell colony enhancing factor [Zhang 2011b]; pre-B cell colony-enhancing factor (PBEF) [Zhang 2010]; nicotinamide phosphoribosyltransferase/Visfatin (does not catalyze nicotinamide mononucleotide formation in blood plasma) [Hara 2011]; nicotinamide phosphoribosyl transferase [Bowlby 2012]; pre-B cell colony-enhancing factor [Zheng 2013a, Grolla 2016, Gao 2019]; eNAMPT [Grolla 2016, Torretta 2020]; pre-B cell colony enhancing factor [Xu 2015]; extracellular nicotinamide phosphoribosyltrasferase [Torretta 2020]; Nam phosphoribosyltransferase [Hara 2019]; eNAMPT (extracellular enzyme) [Audrito 2020]; iNAMPT (intracellular enzyme) [Audrito 2020]; pre-B colony enhancing factor [Audrito 2020]
Protein in Mus musculus: identified as pre-B-cell colony-enhancing factor [Rongvaux 2002]; Nampt (Q99KQ4) [Revollo 2004, Khan 2006, Molugu 2020, Zhang 2017, Torretta 2020, Kong 2018, Feng 2020, Svoboda 2019, Travelli 2017, Hara 2019]; Nampt (Q99KQ4) (male DBA/1 mice, naive or with collagen-induced arthritis (CIA) after immunization with type II collagen, and male and female C57BL/6 mice) [Busso 2008]; studied in [Beauparlant 2009, Hsu 2009, Zhang 2011a, Liu 2012, Pittelli 2014]
Names used in Mus musculus: Nampt [Revollo 2004, Busso 2008, Hsu 2009, Pittelli 2014, Molugu 2020, Zhang 2017, Kong 2018, Feng 2020, Svoboda 2019, Travelli 2017, Hara 2019]; NMPRTase [Khan 2006]; nicotinamide phosphoribosyltransferase [Busso 2008, Zhang 2011a, Liu 2012]; PBEF [Busso 2008, Zhang 2011a, Molugu 2020, Torretta 2020]; pre-B-cell colony-enhancing factor [Busso 2008, Molugu 2020]; Visfatin [Busso 2008, Zhang 2011a, Molugu 2020, Torretta 2020]; eNAMPT [Torretta 2020]; extracellular nicotinamide phosphoribosyltrasferase [Torretta 2020]; Nam phosphoribosyltransferase [Hara 2019]

References:
[Rongvaux 2002] Rongvaux, A.; Shea, R.J.; Mulks, M.H.; Gigot, D.; Urbain, J.; Leo, O.; Andris, F. Pre-B-cell colony-enhancing factor, whose expression is up-regulated in activated lymphocytes, is a nicotinamide phosphoribosyltransferase, a cytosolic enzyme involved in NAD biosynthesis (2002), Eur. J. Immunol., 32, 3225-3234.
[Hasmann 2003] Hasmann, M.; Schemainda, I. FK866, a highly specific noncompetitive inhibitor of nicotinamide phosphoribosyltransferase, represents a novel mechanism for induction of tumor cell apoptosis (2003), Cancer Res., 63, 7436-7442.
[Revollo 2004] Revollo, J.R.; Grimm, A.A.; Imai, S. The NAD biosynthesis pathway mediated by nicotinamide phosphoribosyltransferase regulates Sir2 activity in mammalian cells (2004), J. Biol. Chem., 279, 50754-50763.
[Takahashi 2007a] Takahashi, R.; Nakamura, S.; Yoshida, T.; Kobayashi, Y.; Ohkubo, T. Crystallization of human nicotinamide phosphoribosyltransferase (2007), Acta Crystallogr. Sect. F, F63, 375-377.
[van der Veer 2007] van der Veer, E.; Ho, C.; ONeil, C.; Barbosa, N.; Scott, R.; Cregan, S.P.; Pickering, J.G. Extension of human cell lifespan by nicotinamide phosphoribosyltransferase (2007), J. Biol. Chem., 282, 10841-10845.
[Khan 2006] Khan, J.A.; Tao, X.; Tong, L. Molecular basis for the inhibition of human NMPRTase, a novel target for anticancer agents (2006), Nat. Struct. Mol. Biol., 13, 582-588.
[Takahashi 2007b] Takahashi, R.; Nakamura, S.; Yoshida, T.; Kobayashi, Y.; Ohkubo, T. Crystallization of human nicotinamide phosphoribosyltransferase (2007), Acta Crystallogr. Sect. F, 63, 375-377.
[Burgos 2008] Burgos, E.S.; Schramm, V.L. Weak Coupling of ATP Hydrolysis to the Chemical Equilibrium of Human Nicotinamide Phosphoribosyltransferase (2008), Biochemistry, 47, 11086-11096.
[Busso 2008] Busso, N.; Karababa, M.; Nobile, M.; Rolaz, A.; Van Gool, F.; Galli, M.; Leo, O.; So, A.; De Smedt, T. Pharmacological inhibition of nicotinamide phosphoribosyltransferase/visfatin enzymatic activity identifies a new inflammatory pathway linked to NAD (2008), PLoS ONE, 3, e2267.
[Beauparlant 2009] Beauparlant, P.; Bedard, D.; Bernier, C.; Chan, H.; Gilbert, K.; Goulet, D.; Gratton, M.O.; Lavoie, M.; Roulston, A.; Turcotte, E.; Watson, M. Preclinical development of the nicotinamide phosphoribosyl transferase inhibitor prodrug GMX1777 (2009), Anticancer Drugs, 20, 346-354.
[Hsu 2009] Hsu, C.P.; Oka, S.; Shao, D.; Hariharan, N.; Sadoshima, J. Nicotinamide phosphoribosyltransferase regulates cell survival through NAD+ synthesis in cardiac myocytes (2009), Circ. Res., 105, 481-491.
[Zhang 2011a] Zhang, R.Y.; Qin, Y.; Lv, X.Q.; Wang, P.; Xu, T.Y.; Zhang, L.; Miao, C.Y. A fluorometric assay for high-throughput screening targeting nicotinamide phosphoribosyltransferase (2011), Anal. Biochem., 412, 18-25.
[Olesen 2010] Olesen, U.; Petersen, J.; Garten, A.; Kiess, W.; Yoshino, J.; Imai, S.; Christensen, M.; Fristrup, P.; Thougaard, A.; Björkling, F.; Jensen, P.; Nielsen, S.; Sehested, M. Target enzyme mutations are the molecular basis for resistance towards pharmacological inhibition of nicotinamide phosphoribosyltransferase (2010), BMC Cancer, 10, 677.
[Friebe 2011] Friebe, D.; Neef, M.; Kratzsch, J.; Erbs, S.; Dittrich, K.; Garten, A.; Petzold-Quinque, S.; Blueher, S.; Reinehr, T.; Stumvoll, M.; Blueher, M.; Kiess, W.; Koerner, A. Leucocytes are a major source of circulating nicotinamide phosphoribosyltransferase (NAMPT)/pre-B cell colony (PBEF)/visfatin linking obesity and inflammation in humans (2011), Diabetologia, 54, 1200-1211.
[Dahl 2011] Dahl, T.; Ranheim, T.; Holm, S.; Berge, R.; Aukrust, P.; Halvorsen, B. Nicotinamide phosphoribosyltransferase and lipid accumulation in macrophages (2011), Eur. J. Clin. Invest., 41, 1098-1104.
[Zhang 2011b] Zhang, L.Q.; Heruth, D.P.; Ye, S.Q. Nicotinamide phosphoribosyltransferase in human diseases (2011), J. Bioanal. Biomed., 3, 13-25.
[Pittelli 2010] Pittelli, M.; Formentini, L.; Faraco, G.; Lapucci, A.; Rapizzi, E.; Cialdai, F.; Romano, G.; Moneti, G.; Moroni, F.; Chiarugi, A. Inhibition of nicotinamide phosphoribosyltransferase: cellular bioenergetics reveals a mitochondrial insensitive NAD pool (2010), J. Biol. Chem., 285, 34106-34114.
[Zhang 2010] Zhang, H.S.; Sang, W.W.; Wang, Y.O.; Liu, W. Nicotinamide phosphoribosyltransferase/sirtuin 1 pathway is involved in human immunodeficiency virus type 1 Tat-mediated long terminal repeat transactivation (2010), J. Cell. Biochem., 110, 1464-1470.
[Hara 2011] Hara, N.; Yamada, K.; Shibata, T.; Osago, H.; Tsuchiya, M. Nicotinamide phosphoribosyltransferase/visfatin does not catalyze nicotinamide mononucleotide formation in blood plasma (2011), PLoS ONE, 6, e22781.
[Bowlby 2012] Bowlby, S.C.; Thomas, M.J.; D'Agostino, R.B.; Kridel, S.J. Nicotinamide phosphoribosyl transferase (Nampt) is required for de novo lipogenesis in tumor cells (2012), PLoS ONE, 7, e40195.
[Liu 2012] Liu, L.; Wang, F.; Zhang, X.; Huang, P.; Lu, Y.; Wei, E.; Zhang, W. Nicotinamide phosphoribosyltransferase may be involved in age-related brain diseases (2012), PLoS ONE, 7, e44933.
[Zheng 2013a] Zheng, X.; Bair, K.W.; Bauer, P.; Baumeister, T.; Bowman, K.K.; Buckmelter, A.J.; Caligiuri, M.; Clodfelter, K.H.; Feng, Y.; Han, B.; Ho, Y.C.; Kley, N.; Li, H.; Liang, X.; Liederer, B.M.; Lin, J.; Ly, J.; OBrien, T.; Oeh, J.; Oh, A.; Reynolds, D.J.; Sampath, D.; Sharma, G.; Skelton, N.; Smith, C.C.; Tremayne, J. Identification of amides derived from 1H-pyrazolo[3,4-b]pyridine-5-carboxylic acid as potent inhibitors of human nicotinamide phosphoribosyltransferase (NAMPT) (2013), Bioorg. Med. Chem. Lett., 23, 5488-5497.
[Zheng 2014] Zheng, X.; Baumeister, T.; Buckmelter, A.J.; Caligiuri, M.; Clodfelter, K.H.; Han, B.; Ho, Y.C.; Kley, N.; Lin, J.; Reynolds, D.J.; Sharma, G.; Smith, C.C.; Wang, Z.; Dragovich, P.S.; Oh, A.; Wang, W.; Zak, M.; Wang, Y.; Yuen, P.W.; Bair, K.W. Discovery of potent and efficacious cyanoguanidine-containing nicotinamide phosphoribosyltransferase (Nampt) inhibitors (2014), Bioorg. Med. Chem. Lett., 24, 337-343.
[Clark 2016] Clark, D.E.; Waszkowycz, B.; Wong, M.; Lockey, P.M.; Adalbert, R.; Gilley, J.; Clark, J.; Coleman, M.P. Application of virtual screening to the discovery of novel nicotinamide phosphoribosyltransferase (NAMPT) inhibitors with potential for the treatment of cancer and axonopathies (2016), Bioorg. Med. Chem. Lett., 26, 2920-2926.
[Chen 2016] Chen, W.; Dong, G.; He, S.; Xu, T.; Wang, X.; Liu, N.; Zhang, W.; Miao, C.; Sheng, C. Identification of benzothiophene amides as potent inhibitors of human nicotinamide phosphoribosyltransferase (2016), Bioorg. Med. Chem. Lett., 26, 765-768.
[Grolla 2016] Grolla, A.A.; Travelli, C.; Genazzani, A.A.; Sethi, J.K. Extracellular nicotinamide phosphoribosyltransferase, a new cancer metabokine (2016), Br. J. Pharmacol., 173, 2182-2194.
[Hsu 2014] Hsu, C.P.; Yamamoto, T.; Oka, S.; Sadoshima, J. The function of nicotinamide phosphoribosyltransferase in the heart (2014), DNA Repair, 23, 64-68.
[Marletta 2015] Marletta, A.S.; Massarotti, A.; Orsomando, G.; Magni, G.; Rizzi, M.; Garavaglia, S. Crystal structure of human nicotinic acid phosphoribosyltransferase (2015), FEBS Open Bio, 5, 419-428.
[Pittelli 2014] Pittelli, M.; Cavone, L.; Lapucci, A.; Oteri, C.; Felici, R.; Niccolai, E.; Amedei, A.; Chiarugi, A. Nicotinamide phosphoribosyltransferase (NAMPT) activity is essential for survival of resting lymphocytes (2014), Immunol. Cell Biol., 92, 191-199.
[Tan 2013] Tan, B.; Young, D.; Lu, Z.; Wang, T.; Meier, T.; Shepard, R.; Roth, K.; Zhai, Y.; Huss, K.; Kuo, M.; Gillig, J.; Parthasarathy, S.; Burkholder, T.; Smith, M.; Geeganage, S.; Zhao, G. Pharmacological inhibition of nicotinamide phosphoribosyltransferase (NAMPT), an enzyme essential for NAD+ biosynthesis, in human cancer cells: Metabolic basis and potential clinical implications (2013), J. Biol. Chem., 288, 3500-3511.
[Zheng 2013b] Zheng, X.; Bauer, P.; Baumeister, T.; Buckmelter, A.J.; Caligiuri, M.; Clodfelter, K.H.; Han, B.; Ho, Y.C.; Kley, N.; Lin, J.; Reynolds, D.J.; Sharma, G.; Smith, C.C.; Wang, Z.; Dragovich, P.S.; Gunzner-Toste, J.; Liederer, B.M.; Ly, J.; OBrien, T.; Oh, A.; Wang, L.; Wang, W.; Xiao, Y.; Zak, M.; Zhao, G.; Yue, Y.u.e.n. Structure-based discovery of novel amide-containing nicotinamide phosphoribosyltransferase (NAMPT) inhibitors (2013), J. Med. Chem., 56, 6413-6433.
[Xu 2015] Xu, T.Y.; Zhang, S.L.; Dong, G.Q.; Liu, X.Z.; Wang, X.; Lv, X.Q.; Qian, Q.J.; Zhang, R.Y.; Sheng, C.Q.; Miao, C.Y. Discovery and characterization of novel small-molecule inhibitors targeting nicotinamide phosphoribosyltransferase (2015), Sci. Rep., 5, 10043.
[Zabka 2015] Zabka, T.S.; Singh, J.; Dhawan, P.; Liederer, B.M.; Oeh, J.; Kauss, M.A.; Xiao, Y.; Zak, M.; Lin, T.; McCray, B.; La, N.; Nguyen, T.; Beyer, J.; Farman, C.; Uppal, H.; Dragovich, P.S.; OBrien, T.; Sampath, D.; Misner, D.L. Retinal toxicity, in vivo and in vitro, associated with inhibition of nicotinamide phosphoribosyltransferase (2015), Toxicol. Sci., 144, 163-172.
[Oita 2018] Oita, R.C.; Camp, S.M.; Ma, W.; Ceco, E.; Harbeck, M.; Singleton, P.; Messana, J.; Sun, X.; Wang, T.; Garcia, J.G.N. Novel mechanism for nicotinamide phosphoribosyltransferase inhibition of TNF-alpha-mediated apoptosis in human lung endothelial cells (2018), Am. J. Respir. Cell Mol. Biol., 59, 36-44 .
[Molugu 2020] Molugu, T.R.; Oita, R.C.; Chawla, U.; Camp, S.M.; Brown, M.F.; Garcia, J.G.N. Nicotinamide phosphoribosyltransferase purification using SUMO expression system (2020), Anal. Biochem., 598, 113597 .
[Asawa 2019] Asawa, Y.; Katsuragi, K.; Sato, A.; Yoshimori, A.; Tanuma, S.I.; Nakamura, H. Structure-based drug design of novel carborane-containing nicotinamide phosphoribosyltransferase inhibitors (2019), Bioorg. Med. Chem., 27, 2832-2844 .
[Curtin 2017] Curtin, M.L.; Heyman, H.R.; Clark, R.F.; Sorensen, B.K.; Doherty, G.A.; Hansen, T.M.; Frey, R.R.; Sarris, K.A.; Aguirre, A.L.; Shrestha, A.; Tu, N.; Woller, K.; Pliushchev, M.A.; Sweis, R.F.; Cheng, M.; Wilsbacher, J.L.; Kovar, P.J.; Guo, J.; Cheng, D.; Longenecker, K.L.; Raich, D.; Korepanova, A.V.; Soni, N.B.; Algire, M.A. SAR and characterization of non-substrate isoindoline urea inhibitors of nicotinamide phosphoribosyltransferase (NAMPT) (2017), Bioorg. Med. Chem. Lett., 27, 3317-3325 .
[Zhang 2019] Zhang, K.; Ni, Y.; Chen, J.; Tu, Z.; Wu, X.; Chen, D.; Yao, H.; Jiang, S. Discovery of trans-3-(pyridin-3-yl)acrylamide-derived sulfamides as potent nicotinamide phosphoribosyltransferase (NAMPT) inhibitors for the potential treatment of cancer (2019), Bioorg. Med. Chem. Lett., 29, 1502-1506 .
[Zhang 2017] Zhang, L.Q.; Van Haandel, L.; Xiong, M.; Huang, P.; Heruth, D.P.; Bi, C.; Gaedigk, R.; Jiang, X.; Li, D.Y.; Wyckoff, G.; Grigoryev, D.N.; Gao, L.; Li, L.; Wu, M.; Leeder, J.S.; Ye, S.Q. Metabolic and molecular insights into an essential role of nicotinamide phosphoribosyltransferase (2017), Cell Death Dis., 8, e2705 .
[Torretta 2020] Torretta, S.; Colombo, G.; Travelli, C.; Boumya, S.; Lim, D.; Genazzani, A.A.; Grolla, A.A. The cytokine nicotinamide phosphoribosyltransferase (eNAMPT; PBEF; visfatin) acts as a natural antagonist of C-C chemokine receptor type 5 (CCR5) (2020), Cells, 9, 496 .
[Aprile 2020] Aprile, S.; Galli, U.; Tron, G.C.; Del Grosso, E.; Travelli, C.; Grosa, G. Data on metabolic stability, aqueous solubility and CYP inhibition of novel triazole-based nicotinamide phosphoribosyltransferase (NAMPT) inhibitors (2020), Data Brief, 28, 105034 .
[Travelli 2019] Travelli, C.; Aprile, S.; Mattoteia, D.; Colombo, G.; Clemente, N.; Scanziani, E.; Terrazzino, S.; Alisi, M.A.; Polenzani, L.; Grosa, G.; Genazzani, A.A.; Tron, G.C.; Galli, U. Identification of potent triazolylpyridine nicotinamide phosphoribosyltransferase (NAMPT) inhibitors bearing a 1,2,3-triazole tail group (2019), Eur. J. Med. Chem., 181, 111576 .
[Kong 2018] Kong, J.; Du, C.; Jiang, L.; Jiang, W.; Deng, P.; Shao, X.; Zhang, B.; Li, Y.; Zhu, R.; Zhao, Q.; Fu, D.; Gu, H.; Luo, L.; Long, H.; Zhao, Y.; Cen, X. Nicotinamide phosphoribosyltransferase regulates cocaine reward through sirtuin 1 (2018), Exp. Neurol., 307, 52-61 .
[Feng 2020] Feng, D.; Xu, D.; Murakoshi, N.; Tajiri, K.; Qin, R.; Yonebayashi, S.; Okabe, Y.; Li, S.; Yuan, Z.; Aonuma, K.; Ieda, M. Nicotinamide phosphoribosyltransferase (Nampt)/nicotinamide adenine dinucleotide (NAD) axis suppresses atrial fibrillation by modulating the calcium handling pathway (2020), Int. J. Mol. Sci., 21, 4655 .
[Svoboda 2019] Svoboda, P.; Krizova, E.; Sestakova, S.; Vapenkova, K.; Knejzlik, Z.; Rimpelova, S.; Rayova, D.; Volfova, N.; Krizova, I.; Rumlova, M.; Sykora, D.; Kizek, R.; Haluzik, M.; Zidek, V.; Zidkova, J.; Skop, V. Nuclear transport of nicotinamide phosphoribosyltransferase is cell cycle-dependent in mammalian cells, and its inhibition slows cell growth (2019), J. Biol. Chem., 294, 8676-8689 .
[Travelli 2017] Travelli, C.; Aprile, S.; Rahimian, R.; Grolla, A.A.; Rogati, F.; Bertolotti, M.; Malagnino, F.; di Paola, R.; Impellizzeri, D.; Fusco, R.; Mercalli, V.; Massarotti, A.; Stortini, G.; Terrazzino, S.; Del Grosso, E.; Fakhfouri, G.; Troiani, M.P.; Alisi, M.A.; Grosa, G.; Sorba, G.; Canonico, P.L.; Orsomando, G. Identification of novel triazole-based nicotinamide phosphoribosyltransferase (NAMPT) inhibitors endowed with antiproliferative and antiinflammatory activity (2017), J. Med. Chem., 60, 1768-1792 .
[Szefler 2017] Szefler, B.; Czelen, P. Potential inhibitory effect of indolizine derivatives on the two enzymes nicotinamide phosphoribosyltransferase and beta lactamase, a molecular dynamics study (2017), J. Mol. Model., 23, 208 .
[Hara 2019] Hara, N.; Osago, H.; Hiyoshi, M.; Kobayashi-Miura, M.; Tsuchiya, M. Quantitative analysis of the effects of nicotinamide phosphoribosyltransferase induction on the rates of NAD+ synthesis and breakdown in mammalian cells using stable isotope-labeling combined with mass spectrometry (2019), PLoS ONE, 14, e0214000 .
[Gao 2019] Gao, H.; Chen, J.; Chen, T.; Wang, Y.; Song, Y.; Dong, Y.; Zhao, S.; Machado, R.F. MicroRNA410 inhibits pulmonary vascular remodeling via regulation of nicotinamide phosphoribosyltransferase (2019), Sci. Rep., 9, 9949 .
[Audrito 2020] Audrito, V.; Manago, A.; Gaudino, F.; Deaglio, S. Targeting metabolic reprogramming in metastatic melanoma The key role of nicotinamide phosphoribosyltransferase (NAMPT) (2020), Semin. Cell Dev. Biol., 98, 192-201 .